L-Nδ-acetylornithine biosynthesis

Organism: Arabidopsis thaliana
Source: AraCyc 15.0

Reactions in order:
1. L-glutamate + ATP => γ-L-glutamyl 5-phosphate + ADP (EC 2.7.2.11; GLUTKIN-RXN)
   enzyme: glutamate 5-kinase, encoded by AT3G55610.1; evidence: computational
2. γ-L-glutamyl 5-phosphate + NADPH + H+ => L-glutamate-5-semialdehyde + phosphate + NADP+ (EC 1.2.1.41; GLUTSEMIALDEHYDROG-RXN)
   enzyme: glutamate-5-semialdehyde dehydrogenase, encoded by AT3G55610.1; evidence: computational
3. an electron-transfer quinone + L-proline [in] => an electron-transfer quinol + H+ [in] + (S)-1-pyrroline-5-carboxylate [in] (EC 1.5.5.2; RXN-14903)
   enzyme: AT5G38710.1, encoded by AT5G38710.1; evidence: computational
   enzyme: proline dehydrogenase, encoded by AT3G30775.1; evidence: experimental, PMID 8776899
   enzyme: AT3G30775.1, encoded by AT3G30775.1; evidence: computational
   enzyme: proline dehydrogenase, encoded by AT5G38710.1; evidence: computational, experimental, PMID 20403182
4. H+ + H2O + (S)-1-pyrroline-5-carboxylate <=> L-glutamate-5-semialdehyde (SPONTPRO-RXN; spontaneous)
   part of the overall reaction (S)-1-pyrroline-5-carboxylate + NAD+ + 2 H2O => H+ + L-glutamate + NADH
   enzyme: 1-pyrroline-5-carboxylate dehydrogenase, encoded by AT5G62530.1; located in mitochondrion; evidence: computational
5. L-glutamate + L-glutamate-5-semialdehyde <=> L-ornithine + 2-oxoglutarate (EC 2.6.1.13; ORNITHINE-GLU-AMINOTRANSFERASE-RXN)
   no enzyme is linked to this step in the database
   follows step 2
6. H2O + L-arginine => urea + L-ornithine (EC 3.5.3.1; ARGINASE-RXN)
   enzyme: arginase, encoded by ARGAH2 (AT4G08900.1); evidence: experimental, PMID 7770544, 7770520. Note: The cDNA encoding arginase (EC 3.5.3.1) has been identified in Arabidopsis thaliana. Its molecular function of catalyzing the hydrolysis of L-arginine to form urea and L-ornithine has bee confirmed by functional complementation of an arginase-deficient yeast mutant. It has been suggested that the enzyme is involved in the mobilization of storage protein nitrogen [PMID 7770544]. The relationship of this urea cycle enzyme with the urea degradation has been demonstrated by the inhibition of urease which resulted in the accumulation of urea due to the metabolic activity of arginase [PMID 7770520].
   enzyme: arginase, encoded by ARGAH1 (AT4G08870.1); evidence: experimental, PMID 18425591
   enzyme: arginase, encoded by ARGAH2 (AT4G08900.1); evidence: experimental, PMID 7770544
7. L-ornithine => L-Nδ-acetylornithine (EC 2.3.1; RXN-12667)
   enzyme: ornithine Nδ-acetyltransferase, encoded by AT2G39030.1; evidence: experimental, PMID 21917546
   enzyme: N-acetyltransferase, encoded by AT2G39020.1; evidence: computational
   follows step 5

Genes (9): P5CS2, AT5G38710, ERD5, ALDH12A1, ARGAH1, ARGAH2, NATA1, AT2G39020, DELTA-OAT

Identifier: PWY-6922
Synonyms: L-N5-acetylornithine biosynthesis; Nδ-acetyl-L-ornithine biosynthesis; L-N-delta-acetylornithine biosynthesis; L-N-delta-acetylornithine biosynthesis; Nδ-acetyl-L-ornithine biosynthesis; L-N5-acetylornithine biosynthesis
Pathway class: L-Ornithine Biosynthesis
Evidence: experimental
References: PMID 21917546

Summary:
General Background

Plants produce a number of non-standard amino acids that are not incorporated into proteins, including L-Nδ-acetylornithine [PMID 11354600, 12720365, 21917546]. Although some of these amino acids participate in primary metabolism, others may play a role in plant defense by directly causing harm to the attacking pathogen or herbivore or by making nitrogen less available to it (see refs in [PMID 21917546]). Elevated levels of L-Nδ-acetylornithine are produced in response to attack by several different insects, as well as the volatile phytohormone methyl jasmonate (MeJA) in Arabidopsis, and this compound can be detected in phloem exudates. L-Nδ-acetylornithine appears to act as a defense compound against phloem-feeding herbivores in Arabidopsis thaliana col where its effects may be both direct and indirect [PMID 21917546].

L-Nδ-acetylornithine has been detected in a number of different plants, including 25 ecotypes of Arabidopsis thaliana col. Within its larger taxonomic family, the Brassicaceae, this compound was also detected in Arabidopsis shokei, Arabidopsis suecica, Capsella rubella and Boechera stricta but it was not found in at least nine other related species that were tested including Brassica oleracea, Camelina sativa, and Thellungiella salsuginea [PMID 21917546]. However, L-Nδ-acetylornithine has been reported to exist in a number of other non-Brassicaceae plant species including Corydalis ochotensis, Asplenium nidus, Bistorta bistortoides and in the seeds of legumes such as Medicago truncatula, but its presence in other species, including several grasses, remains controversial [PMID 11809451, 21917546]. Outside of plants, L-Nδ-acetylornithine has been detected in mushrooms and in sea cucumber, but it is unclear how this non-standard amino acid is produced in these organisms.

About This Pathway

 L-Nδ-acetylornithine can be produced from at least three different amino acids, namely, proline, arginine, and glutamate, based on radiotracer studies. It is likely that these are first transformed into the non-standard amino acid L-ornithine before they are acetylated by NATA1 [PMID 21917546]. 

Up-regulation of the flux through this pathway in Arabidopsis thaliana col appears to be regulated, at least in part, through changes in NATA1 transcript levels since stimuli such as MeJA and insect herbivory appear to cause increased levels of NATA1 expression followed by increased levels of L-Nδ-acetylornithine. There is evidence that L-Nδ-acetylornithine must also be broken down in Arabidopsis, but the catabolic pathway has not been uncovered to date [PMID 21917546].
